EC 3.1.1.1: carboxylesterase (BRENDA) (part 2 of 22)
Reaction: a carboxylic ester + H2O = an alcohol + a carboxylate

Lombardo, D.; Guy, O.; Figarella, C. Purification and characterization of a carboxyl ester hydrolase from human pancreatic juice (1978), Biochim. Biophys. Acta, 527, 142-149.
Organisms: Homo sapiens
Substrates and products: 4-nitrophenyl acetate + H2O -> 4-nitrophenol + acetate
Metals and ions: biliary salts (activates)
Inhibitors (-): DFP
KM: 0.44 mM for 4-nitrophenyl acetate
Specific activity: 40 µmol/min/mg
Source tissue: pancreatic juice
Post-translational modification: side-chain modification (glycoprotein); side-chain modification (contains 5.2% neutral carbohydrate, 4.3 mol glucosamine and 17 mol of galactosamine per mol of enzyme)
Subunits: x * 100000, SDS-PAGE
Molecular weight: 100000 Da (x * 100000, SDS-PAGE)
pH optimum: 8 (hydrolysis of p-nitrophenyl acetate)
Stability: 50% loss of activity upon lyophilization

Goeppinger, A.; Riebschlaeger, M.; Ronai, A.; von Deimling, O. Esterase XXVII. Purification and characterization of esterase-9A of mouse kidney (1978), Biochim. Biophys. Acta, 525, 74-86.
Organisms: Mus musculus
Substrates and products: 4-nitrophenyl propionate + H2O -> 4-nitrophenol + propionate
Inhibitors (-): bis(4-nitrophenyl) phosphate
KM: 0.9 mM for 4-nitrophenyl propionate
kcat: 230 s-1 for 4-nitrophenyl propionate
Source tissue: kidney
Molecular weight: 51000 Da (gel filtration)
pH optimum: 7.8 (hydrolysis of p-nitrophenyl propionate)
pH range: 7-8.2 (pH 7.0: about 75% of maximal activity, pH 8.2: about 95% of maximal activity, hydrolysis of p-nitrophenyl propionate)
Names used: esterase 9A

Devonshire, A.L. The properties of a carboxylesterase from the peach-potato aphid, Myzus persicae (Sulz.), and its role in conferring insecticide resistance (1977), Biochem. J., 167, 675-683.
Organisms: Myzus persicae
Substrates and products: 1-naphthyl acetate + H2O -> 1-naphthol + acetate; paraoxon + H2O -> diethylphosphate + 4-nitrophenol
Inhibitors (-): paraoxon
KM: 0.131 mM for 1-naphthyl acetate

Ikeda, Y.; Okamura, K.; Arima, T.; Fujii, S. Purification and characterization of two types of esterase from rat liver microsomes (1977), Biochim. Biophys. Acta, 487, 189-203.
Organisms: Rattus norvegicus
Substrates and products: 1-monocaprylylglycerol + H2O -> caprylic acid + glycerol; tributyrylglycerol + H2O -> butyrate + glycerol
Localisation: microsome
Source tissue: liver
Subunits: dimer (2 * 80000, esterase II, SDS-PAGE); monomer (1 * 70000, esterase I, SDS-PAGE)
Molecular weight: 70000 Da (esterase I, gel filtration); 80000 Da (2 * 80000, esterase II, SDS-PAGE); 160000 Da (esterase II, gel filtration)

Scott, K.; Hamilton, S.E.; Zerner, B. Purification and properties of a carboxylesterase from the liver of tiger shark (Galeocerdo cuvier) (1976), Can. J. Biochem., 54, 453-461.
Organisms: Galeocerdo cuvier
Substrates and products: 2-nitrophenyl butyrate + H2O -> 2-nitrophenol + butyrate; 4-nitrophenyl butyrate + H2O -> 4-nitrophenol + butyrate; ethyl butyrate + H2O -> ethanol + butyrate; methyl butyrate + H2O -> methanol + butyrate; paraoxon + H2O -> diethylphosphate + 4-nitrophenol; phenyl butyrate + H2O -> phenol + butyrate
Inhibitors (-): DFP (0.01 mM, 99% loss of activity after 5 min)
KM: 0.00024 mM for 2-Nitrophenyl butyrate; 0.0033 mM for phenyl butyrate; 0.00449 mM for 4-nitrophenyl butyrate; 0.185 mM for ethyl butyrate; 2.18 mM for methyl butyrate
kcat: 4 s-1 for ethyl butyrate; 10 s-1 for methyl butyrate; 323 s-1 for o-nitrophenyl butyrate; 401 s-1 for p-nitrophenyl butyrate; 661 s-1 for phenyl butyrate
Source tissue: liver
Molecular weight: 80000 Da (equilibrium sedimentation)

Riefler III, J.F.; Higerd, T.B. Characterization of intracellular esterase A from Bacillus subtilis (1976), Biochim. Biophys. Acta, 429, 191-197.
Organisms: Bacillus subtilis, Bacillus subtilis SR22
Substrates and products: 4-nitrophenyl acetate + H2O -> 4-nitrophenol + acetate [Bacillus subtilis, Bacillus subtilis SR22]; 4-nitrophenyl propionate + H2O -> 4-nitrophenol + propionate [Bacillus subtilis]; ethyl acetate + H2O -> ethanol + acetate [Bacillus subtilis, Bacillus subtilis SR22]; ethyl propionate + H2O -> ethanol + propionate [Bacillus subtilis]; indoxyl acetate + H2O -> indol-3-ol + acetate [Bacillus subtilis]; isopropyl acetate + H2O -> isopropanol + acetate [Bacillus subtilis]; hydrolysis of amino acid esters [Bacillus subtilis, Bacillus subtilis SR22]; n-butyl acetate + H2O -> n-butanol + acetate [Bacillus subtilis]; n-heptyl acetate + H2O -> n-heptanol + acetate [Bacillus subtilis]; n-hexyl acetate + H2O -> n-hexanol + acetate [Bacillus subtilis, Bacillus subtilis SR22]; n-octyl acetate + H2O -> n-octanol + acetate [Bacillus subtilis]; n-pentyl acetate + H2O -> n-pentanol + acetate [Bacillus subtilis]; N-propyl acetate + H2O -> n-propanol + acetate [Bacillus subtilis]; phenyl acetate + H2O -> phenol + acetate [Bacillus subtilis, Bacillus subtilis SR22]
Inhibitors (-): DFP [Bacillus subtilis]; eserine [Bacillus subtilis]; Hg2+ (HgCl2) [Bacillus subtilis]; NaF [Bacillus subtilis]
Purification: esterase A [Bacillus subtilis]

Coates, P.M.; Edwards, Y.H.; Hopkinson, D.A. Purification and properties of an esterase B4 from human liver (1976), Eur. J. Biochem., 61, 331-335.
Organisms: Homo sapiens
Substrates and products: 4-methylumbelliferyl acetate + H2O -> 4-methylumbelliferone + acetate; 4-methylumbelliferyl butyrate + H2O -> 4-methylumbelliferone + butyrate; preference for the esters of the fluorogenic compounds 4-methyl umbelliferone and fluorescein over naphthyl esters as substrates
Inhibitors (-): Hg2+ (HgCl2)
KM: 0.1 mM for 4-Methylumbelliferyl butyrate; 2 mM for 4-yethylumbelliferyl acetate
Specific activity: 39 µmol/min/mg
Source tissue: liver
Subunits: monomer (1 * 20000, SDS-PAGE)
Molecular weight: 19500 Da (gel filtration); 20000 Da (1 * 20000, SDS-PAGE)

Dudman, N.P.B.; Zerner, B. Carboxylesterase from pig and ox liver (1975), Methods Enzymol., 35B, 190-208.
Organisms: Bos taurus, Sus scrofa
Substrates and products: 2,4-dinitrophenyl butyrate + H2O -> 2,4-dinitrophenol + butyrate [Sus scrofa]; 2-nitrophenyl butyrate + H2O -> 2-nitrophenol + butyrate [Sus scrofa]; 3-nitrophenyl butyrate + H2O -> 3-nitrophenol + butyrate [Sus scrofa]; 4-nitrophenyl butyrate + H2O -> 4-nitrophenol + butyrate [Sus scrofa]; benzyloxycarbonyl-D-Tyr-p-nitrophenyl ester + H2O -> benzyloxycarbonyl-D-Tyr + 4-nitrophenol [Sus scrofa]; benzyloxycarbonyl-L-Tyr-p-nitrophenyl ester + H2O -> benzyloxycarbonyl-L-Tyr + 4-nitrophenol [Sus scrofa]; D-Tyr ethyl ester + H2O -> D-Tyr + ethanol [Sus scrofa]; ethyl butyrate + H2O -> ethanol + butyrate [Sus scrofa]; L-Tyr ethyl ester + H2O -> L-Tyr + ethanol [Sus scrofa]; phenyl acetate + H2O -> phenol + acetate [Sus scrofa, Bos taurus]; phenyl butyrate + H2O -> phenol + butyrate [Sus scrofa, Bos taurus]; phenyl formate + H2O -> phenol + formate [Sus scrofa]; phenyl pentanoate + H2O -> phenol + pentanoate [Sus scrofa]; phenyl pivalate + H2O -> phenol + pivalate [Bos taurus]
kcat: 0.9 s-1 for benzyloxycarbonyl-D-Tyr p-nitrophenyl ester [Sus scrofa]; 6.5 s-1 for phenyl trimethyl acetate [Bos taurus]; 24 s-1 for benzyloxycarbonyl-L-Tyr p-nitrophenyl ester [Sus scrofa]; 71 s-1 for L-Tyr ethyl ester [Sus scrofa]; 71 s-1 for D-Tyr ethyl ester [Sus scrofa]; 233 s-1 for 2,4-dinitrophenyl butyrate [Sus scrofa]; 300 s-1 for phenyl acetate [Bos taurus]; 345 s-1 for 3-nitrophenyl butyrate [Sus scrofa]; 348 s-1 for o-nitrophenyl butyrate [Sus scrofa]; 367 s-1 for p-nitrophenyl butyrate [Sus scrofa]; 380 s-1 for phenyl acetate [Sus scrofa]; 519 s-1 for phenyl butyrate [Sus scrofa]; 551 s-1 for ethyl butyrate [Sus scrofa]; 660 s-1 for phenyl formate [Sus scrofa]; 860 s-1 for phenyl pentanoate [Sus scrofa]
Source tissue: liver [Sus scrofa, Bos taurus]
Molecular weight: 206000 Da (gel filtration) [Sus scrofa]
pH stability: 2.3 (20°C, 9 h, complete loss of activity) [Sus scrofa]; 4.5 (4°C, 8 h, 30% loss of activity, rapid dissociation to monomeric units) [Sus scrofa]; 5 (7% loss of activity after 7 months) [Sus scrofa]
Storage: -15°C, 0.02 M potassium phosphate, pH 7.4, stable for 1.5 years [Sus scrofa]; 4°C, suspension in (NH4)2SO4 solution, stable for 8 months [Bos taurus]

Stoops, J.K.; Hamilton, S.E.; Zerner, B. Carboxylesterases (EC 3.1.1). A comparison of some kinetic properties of horse, sheep, chicken, pig, and ox liver carboxylesterases (1975), Can. J. Biochem., 53, 565-573.
Organisms: Bos taurus, Equus caballus, Gallus gallus, Ovis aries, Sus scrofa
Substrates and products: 2,4-dinitrophenyl butyrate + H2O -> 2,4-dinitrophenol + butyrate [Sus scrofa, Ovis aries, Equus caballus]; 2-nitrophenyl butyrate + H2O -> 2-nitrophenol + butyrate [Gallus gallus, Sus scrofa, Ovis aries, Equus caballus]; 2-phenyloxazolin-5-one + H2O -> ? [Sus scrofa, Ovis aries, Equus caballus]; 4-nitrophenyl butyrate + H2O -> 4-nitrophenol + butyrate [Gallus gallus, Sus scrofa, Ovis aries, Equus caballus]; benzyloxycarbonyl-D-Tyr-p-nitrophenyl ester + H2O -> benzyloxycarbonyl-D-Tyr + 4-nitrophenol [Sus scrofa, Ovis aries, Equus caballus]; benzyloxycarbonyl-L-Tyr-p-nitrophenyl ester + H2O -> benzyloxycarbonyl-L-Tyr + 4-nitrophenol [Sus scrofa, Ovis aries, Equus caballus]; ethyl butyrate + H2O -> ethanol + butyrate [Gallus gallus, Sus scrofa, Ovis aries, Equus caballus]; methyl butyrate + H2O -> methanol + butyrate [Gallus gallus, Sus scrofa, Ovis aries, Equus caballus]; phenyl acetate + H2O -> phenol + acetate [Sus scrofa, Bos taurus, Ovis aries, Equus caballus]; phenyl butyrate + H2O -> phenol + butyrate [Gallus gallus, Sus scrofa, Bos taurus, Ovis aries, Equus caballus]; phenyl formate + H2O -> phenol + formate [Sus scrofa, Ovis aries, Equus caballus]; phenyl pentanoate + H2O -> phenol + pentanoate [Sus scrofa, Ovis aries, Equus caballus]; phenyl pivalate + H2O -> phenol + pivalate [Bos taurus, Ovis aries, Equus caballus]
KM: 0.0001 mM for 2,4-dinitrophenyl butyrate [Ovis aries]; 0.00029 mM for 2,4-dinitrophenyl butyrate [Equus caballus]; 0.00043 mM for 4-nitrophenyl butyrate [Ovis aries]; 0.00043 mM for 2-Nitrophenyl butyrate [Ovis aries]; 0.00049 mM for phenyl pentanoate [Equus caballus]; 0.0005 mM for 2-Nitrophenyl butyrate [Equus caballus]; 0.00055 mM for 4-nitrophenyl butyrate [Gallus gallus]; 0.00064 mM for phenyl butyrate [Ovis aries]; 0.0011 mM for 4-nitrophenyl butyrate [Equus caballus]; 0.00141 mM for 2-Nitrophenyl butyrate [Gallus gallus]; 0.00202 mM for phenyl butyrate [Gallus gallus]; 0.0025 mM for ethyl butyrate [Ovis aries]; 0.0026 mM for methyl butyrate [Ovis aries]; 0.0027 mM for phenyl butyrate [Sus scrofa]; 0.0072 mM for ethyl butyrate [Sus scrofa]; 0.0077 mM for ethyl butyrate [Gallus gallus]; 0.0106 mM for ethyl butyrate [Equus caballus]; 0.0182 mM for methyl butyrate [Gallus gallus]; 0.0589 mM for methyl butyrate [Equus caballus]
kcat: pH-dependence of turnover number [Gallus gallus, Equus caballus]; 0.57 s-1 for benzyloxycarbonyl-D-Tyr p-nitrophenyl ester [Equus caballus]; 0.92 s-1 for benzyloxycarbonyl-L-Tyr p-nitrophenyl ester [Equus caballus]; 9.7 s-1 for phenyl pivalate [Equus caballus]; 51.7 s-1 for p-nitrophenyl butyrate [Gallus gallus]; 64 s-1 for 2,4-dinitrophenyl butyrate [Equus caballus]; 111 s-1 for 2-phenyloxazolin-5-one [Equus caballus]; 135 s-1 for ethyl butyrate [Equus caballus]; 144 s-1 for 4-nitrophenyl butyrate [Equus caballus]; 156 s-1 for phenyl acetate [Equus caballus]; 173 s-1 for 2,4-dinitrophenyl butyrate [Ovis aries]; 204 s-1 for phenyl butyrate [Equus caballus]; 205 s-1 for phenyl butyrate [Equus caballus]; 233 s-1 for 2-Nitrophenyl butyrate [Equus caballus]; 245 s-1 for 2-Nitrophenyl butyrate [Gallus gallus]; 261 s-1 for methyl butyrate [Gallus gallus]; 263 s-1 for phenyl pentanoate [Equus caballus]; 267 s-1 for 4-nitrophenyl butyrate [Ovis aries]; 286 s-1 for methyl butyrate [Equus caballus]; 299 s-1 for ethyl butyrate [Gallus gallus]; 366 s-1 for o-nitrophenyl butyrate [Ovis aries]; 454 s-1 for methyl butyrate [Ovis aries]; 476 s-1 for phenyl butyrate [Gallus gallus]; 520 s-1 for phenyl butyrate [Sus scrofa]; 551 s-1 for ethyl butyrate [Sus scrofa]; 559 s-1 for ethyl butyrate [Ovis aries]; 565 s-1 for phenyl butyrate [Ovis aries]; 3100 s-1 for phenyl formate [Equus caballus]
Source tissue: liver [Gallus gallus, Sus scrofa, Bos taurus, Ovis aries, Equus caballus]

Inkerman, P.A.; Scott, K.; Runnegar, M.T.C.; Hamilton, S.E.; Bennett, E.A.; Zerner, B. Carboxylesterases (EC 3.1.1). Purification and titration of chicken, sheep, and horse liver carboxylesterases (1975), Can. J. Biochem., 53, 536-546.
Organisms: Equus caballus, Gallus gallus, Ovis aries
Substrates and products: ethyl butyrate + H2O -> ethanol + butyrate [Gallus gallus, Ovis aries, Equus caballus]
Source tissue: liver [Gallus gallus, Ovis aries, Equus caballus]
Molecular weight: 67000 Da (equivalent weight based on titration with p-nitrophenyl diethyl phosphate or bis(p-nitrophenyl)phosphate) [Gallus gallus]
pH stability: 4.7 (4°C, loss of activity) [Gallus gallus]; 8 (4°C, stable for at least 2 months) [Gallus gallus]
Storage: 4°C, pH 8.0, stable for at least 2 months [Gallus gallus]

Junge, W.; Heymann, E.; Krisch, K.; Hollandt, H. Human liver carboxylesterase. Purification and molecular properties (1974), Arch. Biochem. Biophys., 165, 749-763.
Organisms: Homo sapiens
Specific activity: 160.1 µmol/min/mg
Source tissue: liver
Subunits: trimer (3 * 61500, SDS-PAGE)
Molecular weight: 61500 Da (3 * 61500, SDS-PAGE); 181000-186000 Da (gel filtration, disc electrophoresis, analytical ultracentrifugation)

Haugen, D.A.; Suttie, J.W. Purification and properties of rat liver microsomal esterases (1974), J. Biol. Chem., 249, 2717-2722.
Organisms: Rattus norvegicus
Substrates and products: phenyl butyrate + H2O -> phenol + butyrate
Inhibitors (-): ethyl butyrate (substrate inhibition)
KM: 0.2-0.25 mM for phenyl butyrate
Specific activity: 140 µmol/min/mg
Localisation: microsome
Source tissue: liver
Subunits: dimer; trimer (2 * 66000-72000, SDS-PAGE)
Molecular weight: 135000-140000 Da (gel filtration)

Arndt, R.; Heymann, E.; Junge, W.; Krisch, K.; Kollandt, H. Purification and molecular properties of an unspecific carboxylesterase (E1) from rat-liver microsomes (1973), Eur. J. Biochem., 36, 120-128.
Organisms: Rattus norvegicus
Substrates and products: methyl butyrate + H2O -> methanol + butyrate
Localisation: microsome
Source tissue: liver
Subunits: trimer (3 * 61500, SDS-PAGE)
Molecular weight: 61500 Da (3 * 61500, SDS-PAGE); 177000 Da (equilibrium sedimentation)

Arndt, R.; Krisch, K. Catalytic properties of an unspecific carboxylesterase (E1) from rat-liver microsomes (1973), Eur. J. Biochem., 36, 129-134.
Organisms: Rattus norvegicus
Substrates and products: 4-nitrophenyl acetate + H2O -> 4-nitrophenol + acetate; 4-nitrophenyl butyrate + H2O -> 4-nitrophenol + butyrate; ethyl bromoacetate + H2O -> ethanol + bromoacetate; ethyl chloroacetate + H2O -> ethanol + chloroacetate; ethyl fluoroacetate + H2O -> ethanol + fluoroacetate; ethyl iodoacetate + H2O -> ethanol + iodoacetate; hostacaine + H2O -> ?; L-Tyr ethyl ester + H2O -> L-Tyr + ethanol; n-butyl n-butyrate + H2O -> n-butanol + n-butyrate; procaine + H2O -> ?
KM: 0.0184 mM for ethyl iodoacetate; 0.0313 mM for ethyl bromoacetate; 0.083 mM for ethyl chloroacetate; 0.11 mM for n-butyl n-butyrate; 0.125 mM for 4-nitrophenyl acetate; 0.132 mM for procaine; 0.25 mM for hostacaine; 0.263 mM for 4-nitrophenyl butyrate; 0.333 mM for ethyl fluoroacetate; 1.22 mM for Tyr ethyl ester
Localisation: microsome
Source tissue: liver
pH optimum: 5.5-10 (hydrolysis of methyl butyrate, at optimal methyl butyrate concentrations, 0.01 M); 7.5 (hydrolysis of methyl hutyrate, at high substrate concentrations, 0.5 M); 8-8.5 (hydrolysis of p-nitrophenyl acetate)

McGhee, J.D. Purification and characterization of a carboxylesterase from the intestine of the nematode Caenorhabditis elegans (1987), Biochemistry, 26, 4101-4107.
Organisms: Caenorhabditis elegans
Substrates and products: 1-naphthyl acetate + H2O -> 1-naphthol + acetate; 1-naphthyl propionate + H2O -> 1-naphthol + propionate; 2-naphthyl acetate + H2O -> 2-naphthol + acetate; 2-naphthyl propionate + H2O -> 2-naphthol + propionate; 4-methylumbelliferyl acetate + H2O -> 4-methylumbelliferone + acetate; 4-nitrophenyl acetate + H2O -> 4-nitrophenol + acetate; 4-nitrophenyl butyrate + H2O -> 4-nitrophenol + butyrate; aspirin + H2O => acetate + salicylate (no activity); beta-thionaphthyl acetate + H2O -> beta-thionaphthol + acetate; phenyl acetate + H2O -> phenol + acetate
Inhibitors (-): Aldicarb; Carbaryl; DFP; eserine; NaF (5 mM, 50% inhibition); Organophosphates; paraoxon; PMSF (0.01-1 mM); Trichlorfon; tris(p-nitrophenyl)phosphate
KM: 0.008 mM for 1-naphthyl acetate
kcat: 500 s-1 for 1-naphthyl acetate
Source tissue: intestine
Subunits: monomer (1 * 60000, SDS-PAGE)
Molecular weight: 60000 Da (gel filtration)
pH stability: 6-7.5 (most stable between pH 6.0 and 7.5, unstable at lower pH)
Stability: 10% glycerol, increases stability

Mori, M.; Hosokawa, M.; Ogasawara, Y.; Tsukada, E.; Chiba, K. cDNA cloning, characterization and stable expression of a novel human brain carboxylesterase (1999), FEBS Lett., 458, 17-22.
Organisms: Homo sapiens
Protein: CES1 (P23141) (isoenzyme hBr3/pTARGET and HU1/pTARGET)
Natural substrates and products: the enzyme may function as a blood-brain barrier to protect the central nervous system from ester or amide compounds
Substrates and products: 4-nitrophenyl acetate + H2O -> 4-nitrophenol + acetate; oleoyl-CoA + H2O -> oleic acid + CoA; palmitoyl-CoA + H2O -> palmitic acid + CoA (weak); temocapril + H2O -> ? (weak)
KM: 0.0229 mM for 4-nitrophenyl acetate (isoenzyme hBr3/pTARGET); 0.365 mM for 4-nitrophenyl acetate (isoenzyme HU1/pTARGET)
Source tissue: brain

Einarsson, J.M.; Sigmundsson, K.; Fillippusson, H. Purification and some properties of a carboxylesterase from ovine liver (1996), Comp. Biochem. Physiol. B, 114, 41-48.
Organisms: Ovis aries
Substrates and products: 4-nitrophenyl acetate + H2O -> 4-nitrophenol + acetate; ethyl acetate + H2O -> ethanol + acetate; ethyl butyrate + H2O -> ethanol + butyrate; ethyl propionate + H2O -> ethanol + propionate
Inhibitors (-): Hg2+ (HgCl2); PMSF
Source tissue: liver
Subunits: trimer (3 * 58000, SDS-PAGE)
Molecular weight: 58000 Da (3 * 58000, SDS-PAGE); 182000 Da (gel filtration)
pH range: 6-9 (80% of maximal activity at pH 6 and 9)
Thermal stability: 55 °C (20 min, stable); 58 °C (20 min, 50% loss of activity)

Wood, A.N.P.; Fernandez-Lafuente, R.; Cowan, D.A. Purification and partial characterization of a novel thermophilic carboxylesterase with high mesophilic specific activity (1995), Enzyme Microb. Technol., 17, 816-825.
Organisms: Geobacillus stearothermophilus
Substrates and products: 4-nitrophenyl acetate + H2O -> 4-nitrophenol + acetate; 4-nitrophenyl butyrate + H2O -> 4-nitrophenol + butyrate; 4-nitrophenyl caprate + H2O -> 4-nitrophenol + capric acid; 4-nitrophenyl hexanoate + H2O -> 4-nitrophenol + hexanoate; 4-nitrophenyl laurate + H2O -> 4-nitrophenol + lauric acid; 4-nitrophenyl octanoate + H2O -> 4-nitrophenol + octanoate; 4-nitrophenyl pentanoate + H2O -> 4-nitrophenol + pentanoate; 4-nitrophenyl propionate + H2O -> 4-nitrophenol + propionate; benzyloxycarbonyl-Gly-p-nitrophenyl ester + H2O -> benzyloxycarbonyl-Gly + 4-nitrophenol; benzyloxycarbonyl-L-Ala-p-nitrophenyl ester + H2O -> benzyloxycarbonyl-L-Ala + 4-nitrophenol; benzyloxycarbonyl-L-Tyr-p-nitrophenyl ester + H2O -> benzyloxycarbonyl-L-Tyr + 4-nitrophenol
Inhibitors (-): eserine; Hg2+ (HgCl2); p-hydroxymercuribenzoate; PMSF; tosyl-L-Phe
KM: 0.01 mM for 4-nitrophenyl laurate; 0.011 mM for 4-nitrophenyl caprate; 0.012 mM for 4-nitrophenyl octanoate; 0.021 mM for 4-nitrophenyl hexanoate; 0.031 mM for 4-nitrophenyl pentanoate; 0.041 mM for 4-nitrophenyl butyrate; 0.05 mM for 4-nitrophenyl propionate; 0.055 mM for 4-nitrophenyl acetate
kcat: influence of bovine serum albumin on kinetic parameters; 555 s-1 for 4-nitrophenyl laurate; 750 s-1 for 4-nitrophenyl acetate; 800 s-1 for 4-nitrophenyl caprate; 1170 s-1 for 4-nitrophenyl propionate; 1250 s-1 for 4-nitrophenyl octanoate; 1380 s-1 for 4-nitrophenyl butyrate; 1550 s-1 for 4-nitrophenyl hexanoate; 15300 s-1 for 4-nitrophenyl pentanoate
Specific activity: 2.032 µmol/min/mg; 1543 µmol/min/mg
Subunits: monomer (1 * 50000, SDS-PAGE)
Molecular weight: 45000 Da (gel filtration); 50000 Da (1 * 50000, SDS-PAGE)
pH optimum: 7
pH stability: 6 (optimum stability)
Thermal stability: bovine serum albumin enhances thermostability; 56 °C (pH 6.0, stable for 7 days); 60 °C (pH 6.0, half-life: 170 h)

Manco, G.; di Gennaro, S.; de Rosa, M.; Rossi, M. Purification and characterization of a thermostable carboxylesterase from the thermoacidophilic eubacterium Bacillus acidocaldarius (1994), Eur. J. Biochem., 221, 965-972.
Organisms: Alicyclobacillus acidocaldarius
Substrates and products: 4-nitrophenyl acetate + H2O -> 4-nitrophenol + acetate; 4-nitrophenyl butanoate + H2O -> 4-nitrophenol + butanoate; 4-nitrophenyl octanoate + H2O -> 4-nitrophenol + octanoate; 4-nitrophenyl pentanoate + H2O -> 4-nitrophenol + pentanoate; 4-nitrophenyl propionate + H2O -> 4-nitrophenol + propionate
Inhibitors (-): diethyldicarbonate; DTT (1 mM 12% inhibition); EDTA (10 mM, 20% inhibition); paraoxon; physostigmine; PMSF
KM: 0.0126 mM for 4-nitrophenyl hexanoate (37°C); 0.0165 mM for 4-nitrophenyl octanoate (37°C); 0.0192 mM for 4-nitrophenyl hexanoate (45°C); 0.0254 mM for 4-nitrophenyl octanoate (45°C); 0.0335 mM for 4-nitrophenyl octanoate (60°C); 0.0375 mM for 4-nitrophenyl hexanoate (60°C); 0.0566 mM for 4-nitrophenyl pentanoate (45°C); 0.0705 mM for 4-nitrophenyl butyrate (60°C); 0.0756 mM for 4-nitrophenyl butyrate (45°C); 0.0766 mM for 4-nitrophenyl pentanoate (60°C); 0.08 mM for 4-nitrophenyl pentanoate (37°C); 0.0828 mM for 4-nitrophenyl propionate (60°C); 0.0853 mM for 4-nitrophenyl acetate (60°C); 0.0983 mM for 4-nitrophenyl butyrate (37°C); 0.125 mM for 4-nitrophenyl acetate (45°C); 0.137 mM for 4-nitrophenyl propionate (45°C); 0.183 mM for 4-nitrophenyl acetate (37°C); 0.196 mM for 4-nitrophenyl propionate (37°C)
kcat: 143 s-1 for 4-nitrophenyl acetate (45°C); 145 s-1 for 4-nitrophenyl acetate (37°C); 213 s-1 for 4-nitrophenyl acetate (60°C); 692 s-1 for 4-nitrophenyl octanoate (37°C); 830 s-1 for 4-nitrophenyl propionate (37°C); 881 s-1 for 4-nitrophenyl octanoate (60°C); 904 s-1 for 4-nitrophenyl butyrate (37°C); 908 s-1 for 4-nitrophenyl hexanoate (37°C); 1000 s-1 for 4-nitrophenyl propionate (45°C); 1070 s-1 for 4-nitrophenyl pentanoate (37°C); 1150 s-1 for 4-nitrophenyl butyrate (45°C); 1170 s-1 for 4-nitrophenyl hexanoate (45°C); 1230 s-1 for 4-nitrophenyl propionate (60°C); 1230 s-1 for 4-nitrophenyl octanoate (45°C); 1400 s-1 for 4-nitrophenyl pentanoate (45°C); 1670 s-1 for 4-nitrophenyl butyrate (60°C); 1710 s-1 for 4-nitrophenyl hexanoate (60°C); 2050 s-1 for 4-nitrophenyl pentanoate (37°C)
Subunits: monomer (1 * 36500, SDS-PAGE)
Molecular weight: 36500 Da (1 * 36500, SDS-PAGE); 37500 Da (gel filtration)
pH optimum: 7-8.5; 8
Temperature optimum: 70 °C
Storage: -20°C, 20 mM Tris/HCl, pH 8, 200 mM NaCl, 18 months, stable

Mukherjee, J.J.; Jay, F.T.; Choy, P.C. Purification, characterization and modulation of a microsomal carboxylesterase in rat liver for the hydrolysis of acyl-CoA (1993), Biochem. J., 295, 81-86.
Organisms: Rattus norvegicus
Substrates and products: 4-nitrophenyl acetate + H2O -> 4-nitrophenol + acetate; oleoyl-CoA + H2O -> oleic acid + CoA; palmitoyl-CoA + H2O -> palmitic acid + CoA; stearoyl-CoA + H2O -> CoA + stearate
Activators (+): lysophosphatidylcholine (activate); phosphatidylcholine (activates); phosphatidylethanolamine (activates)
Inhibitors (-): lysophosphatidic acid
KM: 0.017 mM for palmitoyl-CoA
Specific activity: 3.1 µmol/min/mg (hydrolysis of palmitoyl-CoA); 66.7 µmol/min/mg (hydrolysis of 4-nitrophenyl acetate)
Localisation: microsome
Source tissue: liver
Subunits: monomer (1 * 56000, SDS-PAGE)
Molecular weight: 56000 Da (1 * 56000, SDS-PAGE); 64000 Da (gel filtration)

Scher, H.; Langmann, T.; Daig, R.; Becker, A.; Aslanidis, C.; Schmitz, G. Molecular cloning and characterization of a novel putative carboxylesterase, present in human intestine and liver (1997), Biochem. Biophys. Res. Commun., 233, 117-120.
Organisms: Homo sapiens
Source tissue: intestine; liver
Post-translational modification: side-chain modification (contains N-linked carbohydrate)

Luan, L.; Sugiyama, T.; Takai, S; Usami, Y.; Adachi, T.; Katagiri, Y.; Hirano, K. Purification and characterization of pranlukast hydrolase from rat liver microsomes: the hydrolase is identical to carboxylesterase pI 6.2 (1997), Biol. Pharm. Bull., 20, 71-75.
Organisms: Rattus norvegicus
Substrates and products: 4-nitrophenyl acetate + H2O -> 4-nitrophenol + acetate; anisamidobutyric acid + H2O -> ?; anisilic acid + H2O -> ?; benazepril + H2O -> ?; camostat mesilate + H2O -> ?; capsaicin + H2O -> ?; delapril + H2O -> N-[(1S)-1-carboxy-3-phenylpropyl]-L-alanyl-N-(2,3-dihydro-1H-inden-2-yl)glycine + ethanol; diltiazem + H2O -> ?; imidapril + H2O -> ?; naphthyl acetate + H2O -> naphthol + acetate; oxybutynin + H2O -> ?; pranlukast + H2O -> ? (effectively hydrolyzed by carboxylesterase pI 6.2 but not by the pI 6.0 enzyme); procaine + H2O -> ?; temocapril + H2O -> ?; trinotecan + H2O -> ?
Inhibitors (-): bis(4-nitrophenyl) phosphate; EDTA (no inhibition); PMSF
KM: 0.0512 mM for pranlukast (isoenzyme pI 6.0); 0.061 mM for pranlukast (isoenzyme pI 6.2); 0.0688 mM for delapril (isoenzyme pI 6.0); 0.0689 mM for anisilic acid (isoenzyme pI 6.0); 0.0702 mM for anisamidobutyric acid (isoenzyme pI 6.0); 0.0804 mM for benazepril (isoenzyme pI 6.2); 0.0842 mM for diltiazem (isoenzyme pI 6.0); 0.1002 mM for benazepril (isoenzyme pI 6.0); 0.1177 mM for procaine (isoenzyme pI 6.0); 0.1202 mM for delapril (isoenzyme pI 6.0); 0.126 mM for anisamidobutyric acid (isoenzyme pI 6.2); 0.1336 mM for capsaicin (isoenzyme pI 6.0); 0.141 mM for camostat mesilate (isoenzyme pI 6.2); 0.15 mM for anisilic acid (isoenzyme pI 6.2); 0.229 mM for temocapril (isoenzyme pI 6.0); 0.2324 mM for camostat mesilate (isoenzyme pI 6.0); 0.3297 mM for imidapril (isoenzyme pI 6.0); 0.38 mM for diltiazem (isoenzyme pI 6.2); 0.4075 mM for imidapril (isoenzyme pI 6.2); 0.4678 mM for temocapril (isoenzyme pI 6.2); 0.4992 mM for trinotecan (isoenzyme pI 6.2); 0.715 mM for trinotecan (isoenzyme pI 6.0); 0.9284 mM for oxybutynin (isoenzyme pI 6.0)
Localisation: microsome
Source tissue: liver
Subunits: monomer (1 * 60000, isoenzyme pI 6.2, SDS-PAGE); trimer (3 * 58000, isoenzyme pI 6.0, SDS-PAGE)
Molecular weight: 58000 Da (3 * 58000, isoenzyme pI 6.0, SDS-PAGE); 60000 Da (isoenzyme pI 6.2, gel filtration); 174000 Da (isoenzyme pI 6.0, gel filtration)
Purification: two isoenzymes: pI 6.0 and pI 6.2

Kim, Y.S.; Lee, H.B.; Choi, K.D.; Park, S.; Yoo, O.J. Cloning of Pseudomonas fluorescens carboxylesterase gene and characterization of its product expressed in Escherichia coli (1994), Biosci. Biotechnol. Biochem., 58, 111-116.
Organisms: Pseudomonas fluorescens
Substrates and products: 1-naphthyl acetate + H2O -> 1-naphthol + acetate; 2-naphthyl acetate + H2O -> 2-naphthol + acetate; 4-nitrophenyl acetate + H2O -> 4-nitrophenol + acetate; 4-nitrophenyl butyrate + H2O -> 4-nitrophenol + butyrate; 4-nitrophenyl hexanoate + H2O -> 4-nitrophenol + hexanoate; 4-nitrophenyl pentanoate + H2O -> 4-nitrophenol + pentanoate; 4-nitrophenyl propionate + H2O -> 4-nitrophenol + propionate; benzyl acetate + H2O -> benzyl alcohol + acetate; benzyl propionate + H2O -> benzyl alcohol + propionate; beta-phenethyl acetate + H2O -> ?; methyl acetate + H2O -> methanol + acetate; methyl butyrate + H2O -> methanol + butyrate; methyl caprate + H2O -> methanol + decanoate; methyl hexanoate + H2O -> methanol + hexanoate; methyl octanoate + H2O -> methanol + octanoate; methyl propionate + H2O -> methanol + propionate (no activity); phenyl acetate + H2O -> phenol + acetate; triacetin + H2O -> acetic acid + glycerol
Inhibitors (-): EDTA (5 mM, 5 min, slight decrease in activity); PMSF
Subunits: monomer (1 * 41000, SDS-PAGE)
Molecular weight: 41000 Da (gel filtration)
Cloning: expression in Escherichia coli JM83
Purification: from transformed Escherichia coli

Sugihara, A.; Shimada, Y.; Nagao, T.; Iizumi, T.; Nakamura, K.; Fukase, T.; Tominaga, Y. Purification and characterization of a carboxylesterase from Pseudomonas sp. KWI-56 (1994), Biosci. Biotechnol. Biochem., 58, 752-755.
Organisms: Pseudomonas sp., Pseudomonas sp. KWI-56
Substrates and products: methyl propionate + H2O -> methanol + propionate (hydrolyzed at highest rate among the fatty acid methyl esters) [Pseudomonas sp., Pseudomonas sp. KWI-56]; tributyrylglycerol + H2O -> butyrate + glycerol [Pseudomonas sp., Pseudomonas sp. KWI-56]
Inhibitors (-): DFP [Pseudomonas sp.]; eserine [Pseudomonas sp.]; Hg2+ (HgCl2) [Pseudomonas sp.]; PCMB [Pseudomonas sp.]; PMSF [Pseudomonas sp.]
Specific activity: 1110 µmol/min/mg [Pseudomonas sp.]
Subunits: dimer (2 * 28000, SDS-PAGE) [Pseudomonas sp.]
Molecular weight: 28000 Da (2 * 28000, SDS-PAGE) [Pseudomonas sp.]; 50000 Da (gel filtration) [Pseudomonas sp.]
pH optimum: 7.5 (20°C) [Pseudomonas sp.]
pH range: 6.5-8 (pH 6.5: about 60% of maximal activity, pH 8.0: about 70% of maximal activity) [Pseudomonas sp.]
Temperature optimum: 22 °C [Pseudomonas sp.]
pH stability: 6-7.5 (25°C, 20 h, stable) [Pseudomonas sp.]
Thermal stability: 36 °C (30 min, stable up to) [Pseudomonas sp.]
Cloning: overproduction in Escherichia coli [Pseudomonas sp.]

Ketterman, A.J.; Jayawardena, K.G.I.; Hemingway, J. Purification and characterization of a carboxylesterase involved in insecticide resistance from mosquito Culex quinquefasciatus (1992), Biochem. J., 287, 355-360.
Organisms: Culex quinquefasciatus
Natural substrates and products: the enzyme is involved in organophosphate insecticide resistance
Substrates and products: 4-nitrophenyl acetate + H2O -> 4-nitrophenol + acetate; chlorpyrifos + H2O -> ? (poor substrate); fenitrothion + H2O -> ? (poor substrate); malathion + H2O -> ? (poor substrate); propoxur + H2O -> ? (poor substrate); temephos + H2O -> ? (poor substrate)
Inhibitors (-): eserine; Hg2+ (HgCl2); paraoxon
Molecular weight: 56000 Da (gel filtration); 60000 Da (non-denaturing PAGE)
Storage: 4°C, 10 mM DL-dithiothreitol, 10% v/v glycerol, stable for 5 weeks

Nishizawa, M.; Gomi, H.; Kishimoto, F. Purification and some properties of carboxylesterase from Arthrobacter globiformis stereoselective hydrolysis of ethyl chrysanthemate (1993), Biosci. Biotechnol. Biochem., 57, 594-598.
Organisms: Arthrobacter globiformis, Arthrobacter globiformis SC-69828
Substrates and products: 4-nitrophenyl acetate + H2O -> 4-nitrophenol + acetate [Arthrobacter globiformis, Arthrobacter globiformis SC-69828]; 4-nitrophenyl butyrate + H2O -> 4-nitrophenol + butyrate [Arthrobacter globiformis, Arthrobacter globiformis SC-69828]; 4-nitrophenyl chrysanthemate + H2O -> 4-nitrophenol + chrysanthemate [Arthrobacter globiformis]; 4-nitrophenyl hexanoate + H2O -> 4-nitrophenol + hexanoate [Arthrobacter globiformis, Arthrobacter globiformis SC-69828]; 4-nitrophenyl octanoate + H2O -> 4-nitrophenol + octanoate [Arthrobacter globiformis, Arthrobacter globiformis SC-69828]; 4-nitrophenyl propionate + H2O -> 4-nitrophenol + propionate [Arthrobacter globiformis, Arthrobacter globiformis SC-69828]; phenolphthalein dibutyrate + H2O -> ? [Arthrobacter globiformis]; triacetin + H2O -> acetic acid + glycerol [Arthrobacter globiformis]; tributyrylglycerol + H2O -> butyrate + glycerol [Arthrobacter globiformis]; tricaproin + H2O -> caproic acid + glycerol [Arthrobacter globiformis]
Inhibitors (-): DFP [Arthrobacter globiformis]; eserine (eserine sulfate) [Arthrobacter globiformis]; PMSF [Arthrobacter globiformis]
Specific activity: 52.8 µmol/min/mg [Arthrobacter globiformis]
Subunits: dimer (2 * 43000, SDS-PAGE) [Arthrobacter globiformis]
Molecular weight: 43000 Da (2 * 43000, SDS-PAGE) [Arthrobacter globiformis]; 94000 Da (gel filtration) [Arthrobacter globiformis]
pH optimum: 10 (hydrolysis of phenolphthalein dibutyrate) [Arthrobacter globiformis]
pH range: 8-10.5 (pH 8.0: about 35% of maximal activity, pH 10.5: about 80% of maximal activity, hydrolysis of phenolphthalein dibutyrate) [Arthrobacter globiformis]
Temperature optimum: 45 °C [Arthrobacter globiformis]
Temperature range: 35-55 °C (35°C: about 45% of maximal activity, 55°C: about 60% of maximal activity) [Arthrobacter globiformis]
pH stability: 7-11 (stable) [Arthrobacter globiformis]
Thermal stability: 45 °C (24 h, 13% loss of activity) [Arthrobacter globiformis]; 50 °C (24 h, 39% loss of activity) [Arthrobacter globiformis]; 60 °C (30 min, stable) [Arthrobacter globiformis]; 75 °C (loss of activity at or above) [Arthrobacter globiformis]